enzacamene (part 2 of 2)
Rattus norvegicus, Comparative Toxicogenomics Database, MeSH C038939

- [enzacamene co-treated with octylmethoxycinnamate co-treated with bisphenol A co-treated with butylparaben] results in increased expression of MMP3 mRNA (PMID 25305543)
- [bisphenol A co-treated with enzacamene co-treated with octylmethoxycinnamate co-treated with butylparaben co-treated with Androgen Antagonists co-treated with Acetaminophen] results in decreased expression of NF1 mRNA (PMID 25607892)
- [bisphenol A co-treated with enzacamene co-treated with octylmethoxycinnamate co-treated with butylparaben] results in decreased expression of NF1 mRNA (PMID 25607892)
- [bisphenol A co-treated with enzacamene co-treated with octylmethoxycinnamate co-treated with butylparaben co-treated with Androgen Antagonists co-treated with Acetaminophen] results in increased expression of NLGN1 mRNA (PMID 25607892)
- [bisphenol A co-treated with enzacamene co-treated with octylmethoxycinnamate co-treated with butylparaben] results in decreased expression of NLGN1 mRNA (PMID 25607892)
- [bisphenol A co-treated with enzacamene co-treated with octylmethoxycinnamate co-treated with butylparaben] results in increased expression of NLGN1 mRNA (PMID 25607892)
- [bisphenol A co-treated with enzacamene co-treated with octylmethoxycinnamate co-treated with butylparaben co-treated with Androgen Antagonists co-treated with Acetaminophen] results in increased expression of NOTCH2 mRNA (PMID 25607892)
- [bisphenol A co-treated with enzacamene co-treated with octylmethoxycinnamate co-treated with butylparaben] results in decreased expression of NOTCH2 mRNA (PMID 25607892)
- [bisphenol A co-treated with enzacamene co-treated with octylmethoxycinnamate co-treated with butylparaben co-treated with Androgen Antagonists co-treated with Acetaminophen] results in increased expression of NOTCH4 mRNA (PMID 25607892)
- [bisphenol A co-treated with enzacamene co-treated with octylmethoxycinnamate co-treated with butylparaben] results in decreased expression of NOTCH4 mRNA (PMID 25607892)
- [Plasticizers co-treated with Fungicides, Industrial co-treated with Linuron co-treated with enzacamene co-treated with octylmethoxycinnamate co-treated with Dichlorodiphenyl Dichloroethylene co-treated with butylparaben co-treated with Acetaminophen] results in decreased expression of NR3C1 mRNA (PMID 34383603)
- [bisphenol A co-treated with enzacamene co-treated with octylmethoxycinnamate co-treated with butylparaben co-treated with Androgen Antagonists co-treated with Acetaminophen] results in increased expression of NR3C2 mRNA (PMID 25607892)
- [bisphenol A co-treated with enzacamene co-treated with octylmethoxycinnamate co-treated with butylparaben co-treated with Androgen Antagonists co-treated with Acetaminophen] results in increased expression of NRCAM mRNA (PMID 25607892)
- [bisphenol A co-treated with enzacamene co-treated with octylmethoxycinnamate co-treated with butylparaben co-treated with Androgen Antagonists co-treated with Acetaminophen] results in decreased expression of NRG1 mRNA (PMID 25607892)
- [bisphenol A co-treated with enzacamene co-treated with octylmethoxycinnamate co-treated with butylparaben] results in decreased expression of NRG1 mRNA (PMID 25607892)
- [bisphenol A co-treated with enzacamene co-treated with octylmethoxycinnamate co-treated with butylparaben co-treated with Androgen Antagonists co-treated with Acetaminophen] results in increased expression of NRXN1 mRNA (PMID 25607892)
- [bisphenol A co-treated with enzacamene co-treated with octylmethoxycinnamate co-treated with butylparaben co-treated with Androgen Antagonists co-treated with Acetaminophen] results in increased expression of NRXN2 mRNA (PMID 25607892)
- [bisphenol A co-treated with enzacamene co-treated with octylmethoxycinnamate co-treated with butylparaben] results in decreased expression of NRXN2 mRNA (PMID 25607892)
- [bisphenol A co-treated with enzacamene co-treated with octylmethoxycinnamate co-treated with butylparaben co-treated with Androgen Antagonists co-treated with Acetaminophen] results in increased expression of NTRK1 mRNA (PMID 25607892)
- [bisphenol A co-treated with enzacamene co-treated with octylmethoxycinnamate co-treated with butylparaben co-treated with Androgen Antagonists co-treated with Acetaminophen] results in decreased expression of NTRK2 mRNA (PMID 25607892)
- [bisphenol A co-treated with enzacamene co-treated with octylmethoxycinnamate co-treated with butylparaben] results in increased expression of NTRK2 mRNA (PMID 25607892)
- [bisphenol A co-treated with enzacamene co-treated with octylmethoxycinnamate co-treated with butylparaben co-treated with Androgen Antagonists co-treated with Acetaminophen] results in increased expression of NTRK3 mRNA (PMID 25607892)
- [bisphenol A co-treated with enzacamene co-treated with octylmethoxycinnamate co-treated with butylparaben] results in increased expression of NTRK3 mRNA (PMID 25607892)
- [bisphenol A co-treated with enzacamene co-treated with octylmethoxycinnamate co-treated with butylparaben] results in decreased expression of NXPH3 mRNA (PMID 25607892)
- [Plasticizers co-treated with Fungicides, Industrial co-treated with Linuron co-treated with enzacamene co-treated with octylmethoxycinnamate co-treated with Dichlorodiphenyl Dichloroethylene co-treated with butylparaben co-treated with Acetaminophen] results in decreased expression of OXT mRNA (PMID 34383603)
- [bisphenol A co-treated with enzacamene co-treated with octylmethoxycinnamate co-treated with butylparaben co-treated with Androgen Antagonists co-treated with Acetaminophen] results in decreased expression of PGR mRNA (PMID 25607892)
- [Plasticizers co-treated with Fungicides, Industrial co-treated with Linuron co-treated with enzacamene co-treated with octylmethoxycinnamate co-treated with Dichlorodiphenyl Dichloroethylene co-treated with butylparaben co-treated with Acetaminophen] affects the expression of POMC mRNA (PMID 34383603)
- [Plasticizers co-treated with Fungicides, Industrial co-treated with Linuron co-treated with enzacamene co-treated with octylmethoxycinnamate co-treated with Dichlorodiphenyl Dichloroethylene co-treated with butylparaben co-treated with Acetaminophen] results in decreased expression of PPP1R1B mRNA (PMID 34383603)
- [bisphenol A co-treated with enzacamene co-treated with octylmethoxycinnamate co-treated with butylparaben co-treated with Androgen Antagonists co-treated with Acetaminophen] results in decreased expression of PRKN mRNA (PMID 25607892)
- [bisphenol A co-treated with enzacamene co-treated with octylmethoxycinnamate co-treated with butylparaben] results in decreased expression of PRKN mRNA (PMID 25607892)
- [bisphenol A co-treated with enzacamene co-treated with octylmethoxycinnamate co-treated with butylparaben co-treated with Androgen Antagonists co-treated with Acetaminophen] results in decreased expression of RELN mRNA (PMID 25607892)
- [bisphenol A co-treated with enzacamene co-treated with octylmethoxycinnamate co-treated with butylparaben co-treated with Androgen Antagonists co-treated with Acetaminophen] results in decreased expression of ROBO1 mRNA (PMID 25607892)
- [bisphenol A co-treated with enzacamene co-treated with octylmethoxycinnamate co-treated with butylparaben co-treated with Androgen Antagonists co-treated with Acetaminophen] results in increased expression of SHANK1 mRNA (PMID 25607892)
- [bisphenol A co-treated with enzacamene co-treated with octylmethoxycinnamate co-treated with butylparaben] results in increased expression of SHANK1 mRNA (PMID 25607892)
- [bisphenol A co-treated with enzacamene co-treated with octylmethoxycinnamate co-treated with butylparaben co-treated with Androgen Antagonists co-treated with Acetaminophen] results in decreased expression of SHANK2 mRNA (PMID 25607892)
- [bisphenol A co-treated with enzacamene co-treated with octylmethoxycinnamate co-treated with butylparaben] results in decreased expression of SHANK2 mRNA (PMID 25607892)
- [bisphenol A co-treated with enzacamene co-treated with octylmethoxycinnamate co-treated with butylparaben] results in increased expression of SHANK3 mRNA (PMID 25607892)
- [bisphenol A co-treated with enzacamene co-treated with octylmethoxycinnamate co-treated with butylparaben co-treated with Androgen Antagonists co-treated with Acetaminophen] results in increased expression of SLC17A7 mRNA (PMID 25607892)
- [bisphenol A co-treated with enzacamene co-treated with octylmethoxycinnamate co-treated with butylparaben co-treated with Androgen Antagonists co-treated with Acetaminophen] results in increased expression of SLC1A1 mRNA (PMID 25607892)
- [bisphenol A co-treated with enzacamene co-treated with octylmethoxycinnamate co-treated with butylparaben] results in increased expression of SLC1A2 mRNA (PMID 25607892)
- [bisphenol A co-treated with enzacamene co-treated with octylmethoxycinnamate co-treated with butylparaben co-treated with Androgen Antagonists co-treated with Acetaminophen] results in increased expression of SLC1A3 mRNA (PMID 25607892)
- [bisphenol A co-treated with enzacamene co-treated with octylmethoxycinnamate co-treated with butylparaben] results in increased expression of SLC1A3 mRNA (PMID 25607892)
- [bisphenol A co-treated with enzacamene co-treated with octylmethoxycinnamate co-treated with butylparaben co-treated with Androgen Antagonists co-treated with Acetaminophen] results in increased expression of SLC1A6 mRNA (PMID 25607892)
- [bisphenol A co-treated with enzacamene co-treated with octylmethoxycinnamate co-treated with butylparaben] results in decreased expression of SLIT1 mRNA (PMID 25607892)
- [bisphenol A co-treated with enzacamene co-treated with octylmethoxycinnamate co-treated with butylparaben] results in increased expression of SLIT1 mRNA (PMID 25607892)
- [bisphenol A co-treated with enzacamene co-treated with octylmethoxycinnamate co-treated with butylparaben] results in decreased expression of SPTBN2 mRNA (PMID 25607892)
- [bisphenol A co-treated with enzacamene co-treated with octylmethoxycinnamate co-treated with butylparaben] results in increased expression of STMN2 mRNA (PMID 25607892)
- [bisphenol A co-treated with enzacamene co-treated with octylmethoxycinnamate co-treated with butylparaben co-treated with Androgen Antagonists co-treated with Acetaminophen] results in decreased expression of STS mRNA (PMID 25607892)
- [bisphenol A co-treated with enzacamene co-treated with octylmethoxycinnamate co-treated with butylparaben] results in decreased expression of STS mRNA (PMID 25607892)
- [bisphenol A co-treated with enzacamene co-treated with octylmethoxycinnamate co-treated with butylparaben] results in increased expression of STX1B mRNA (PMID 25607892)
- [bisphenol A co-treated with enzacamene co-treated with octylmethoxycinnamate co-treated with butylparaben co-treated with Androgen Antagonists co-treated with Acetaminophen] results in increased expression of STXBP1 mRNA (PMID 25607892)
- [bisphenol A co-treated with enzacamene co-treated with octylmethoxycinnamate co-treated with butylparaben] results in increased expression of STXBP1 mRNA (PMID 25607892)
- [bisphenol A co-treated with enzacamene co-treated with octylmethoxycinnamate co-treated with butylparaben] results in decreased expression of SYNGAP1 mRNA (PMID 25607892)
- [bisphenol A co-treated with enzacamene co-treated with octylmethoxycinnamate co-treated with butylparaben] results in increased expression of SYP mRNA (PMID 25607892)
- [bisphenol A co-treated with enzacamene co-treated with octylmethoxycinnamate co-treated with butylparaben co-treated with Androgen Antagonists co-treated with Acetaminophen] results in decreased expression of SYT6 mRNA (PMID 25607892)
- [bisphenol A co-treated with enzacamene co-treated with octylmethoxycinnamate co-treated with butylparaben co-treated with Androgen Antagonists co-treated with Acetaminophen] results in decreased expression of TGFB1 mRNA (PMID 25607892)
- [Plasticizers co-treated with Fungicides, Industrial co-treated with Linuron co-treated with enzacamene co-treated with octylmethoxycinnamate co-treated with Dichlorodiphenyl Dichloroethylene co-treated with butylparaben co-treated with Acetaminophen] results in decreased expression of TH mRNA (PMID 34383603)
- [bisphenol A co-treated with enzacamene co-treated with octylmethoxycinnamate co-treated with butylparaben co-treated with Androgen Antagonists co-treated with Acetaminophen] results in increased expression of TSC2 mRNA (PMID 25607892)
- [bisphenol A co-treated with enzacamene co-treated with octylmethoxycinnamate co-treated with butylparaben] results in increased expression of TSC2 mRNA (PMID 25607892)
- [bisphenol A co-treated with enzacamene co-treated with octylmethoxycinnamate co-treated with butylparaben co-treated with Androgen Antagonists co-treated with Acetaminophen] results in decreased expression of TSNAX mRNA (PMID 25607892)
- [bisphenol A co-treated with enzacamene co-treated with octylmethoxycinnamate co-treated with butylparaben] results in decreased expression of UNC5A mRNA (PMID 25607892)
- [bisphenol A co-treated with enzacamene co-treated with octylmethoxycinnamate co-treated with butylparaben] results in decreased expression of UNC5B mRNA (PMID 25607892)
- [bisphenol A co-treated with enzacamene co-treated with octylmethoxycinnamate co-treated with butylparaben co-treated with Androgen Antagonists co-treated with Acetaminophen] results in increased expression of UNC5C mRNA (PMID 25607892)
- [bisphenol A co-treated with enzacamene co-treated with octylmethoxycinnamate co-treated with butylparaben] results in increased expression of UNC5C mRNA (PMID 25607892)
- [bisphenol A co-treated with enzacamene co-treated with octylmethoxycinnamate co-treated with butylparaben co-treated with Androgen Antagonists co-treated with Acetaminophen] results in increased expression of VEGFA mRNA (PMID 25607892)
- [bisphenol A co-treated with enzacamene co-treated with octylmethoxycinnamate co-treated with butylparaben co-treated with Androgen Antagonists co-treated with Acetaminophen] results in decreased expression of VLDLR mRNA (PMID 25607892)

Effects on cell and tissue processes:
- [[Plasticizers co-treated with Fungicides, Industrial co-treated with Linuron co-treated with enzacamene co-treated with octylmethoxycinnamate co-treated with Dichlorodiphenyl Dichloroethylene co-treated with butylparaben co-treated with Acetaminophen] affects ovarian follicle development] which results in decreased antral ovarian follicle growth, in Ovarian Follicle (PMID 34383603)
- [[Plasticizers co-treated with Fungicides, Industrial co-treated with Linuron co-treated with enzacamene co-treated with octylmethoxycinnamate co-treated with Dichlorodiphenyl Dichloroethylene co-treated with butylparaben co-treated with Acetaminophen] affects estrous cycle] which results in decreased diestrus, in Ovary (PMID 34383603)
- [Plasticizers co-treated with Fungicides, Industrial co-treated with Linuron co-treated with enzacamene co-treated with octylmethoxycinnamate co-treated with Dichlorodiphenyl Dichloroethylene co-treated with butylparaben co-treated with Acetaminophen] affects estrous cycle, in Ovary (PMID 34383603)
- [[Plasticizers co-treated with Fungicides, Industrial co-treated with Linuron co-treated with enzacamene co-treated with octylmethoxycinnamate co-treated with Dichlorodiphenyl Dichloroethylene co-treated with butylparaben co-treated with Acetaminophen] affects estrous cycle] which results in decreased proestrus, in Ovary (PMID 34383603)
- [[Plasticizers co-treated with Fungicides, Industrial co-treated with Linuron co-treated with enzacamene co-treated with octylmethoxycinnamate co-treated with Dichlorodiphenyl Dichloroethylene co-treated with butylparaben co-treated with Acetaminophen] affects estrous cycle] which results in increased estrus, in Ovary (PMID 34383603)
- [[Plasticizers co-treated with Fungicides, Industrial co-treated with Linuron co-treated with enzacamene co-treated with octylmethoxycinnamate co-treated with Dichlorodiphenyl Dichloroethylene co-treated with butylparaben co-treated with Acetaminophen] affects ovarian follicle development] which results in increased female germ-line cyst formation, in Ovarian Follicle (PMID 34383603)
- [[Plasticizers co-treated with Fungicides, Industrial co-treated with Linuron co-treated with enzacamene co-treated with octylmethoxycinnamate co-treated with Dichlorodiphenyl Dichloroethylene co-treated with butylparaben co-treated with Acetaminophen] affects ovarian follicle development] which results in increased germ cell development, in Ovarian Follicle (PMID 34383603)
- [Plasticizers co-treated with Fungicides, Industrial co-treated with Linuron co-treated with enzacamene co-treated with octylmethoxycinnamate co-treated with Dichlorodiphenyl Dichloroethylene co-treated with butylparaben co-treated with Acetaminophen] affects H3K27me3 modified histone binding, in Chromatin (PMID 34383603)
- [[Plasticizers co-treated with Fungicides, Industrial co-treated with Linuron co-treated with enzacamene co-treated with octylmethoxycinnamate co-treated with Dichlorodiphenyl Dichloroethylene co-treated with butylparaben co-treated with Acetaminophen] affects H3K27me3 modified histone binding] which affects the expression of CRH mRNA, in Chromatin (PMID 34383603)
- [[Plasticizers co-treated with Fungicides, Industrial co-treated with Linuron co-treated with enzacamene co-treated with octylmethoxycinnamate co-treated with Dichlorodiphenyl Dichloroethylene co-treated with butylparaben co-treated with Acetaminophen] affects H3K27me3 modified histone binding] which results in decreased expression of KISS1 mRNA, in Chromatin (PMID 34383603)
- [[Plasticizers co-treated with Fungicides, Industrial co-treated with Linuron co-treated with enzacamene co-treated with octylmethoxycinnamate co-treated with Dichlorodiphenyl Dichloroethylene co-treated with butylparaben co-treated with Acetaminophen] affects H3K27me3 modified histone binding] which results in decreased expression of NR3C1 mRNA, in Chromatin (PMID 34383603)
- [[Plasticizers co-treated with Fungicides, Industrial co-treated with Linuron co-treated with enzacamene co-treated with octylmethoxycinnamate co-treated with Dichlorodiphenyl Dichloroethylene co-treated with butylparaben co-treated with Acetaminophen] affects H3K27me3 modified histone binding] which results in decreased expression of TH mRNA, in Chromatin (PMID 34383603)
- [Plasticizers co-treated with Fungicides, Industrial co-treated with Linuron co-treated with enzacamene co-treated with octylmethoxycinnamate co-treated with Dichlorodiphenyl Dichloroethylene co-treated with butylparaben co-treated with Acetaminophen] affects histone H3-K27 trimethylation, in Chromatin (PMID 34383603)
- [Plasticizers co-treated with Fungicides, Industrial co-treated with Linuron co-treated with enzacamene co-treated with octylmethoxycinnamate co-treated with Dichlorodiphenyl Dichloroethylene co-treated with butylparaben co-treated with Acetaminophen] affects histone H3-K4 trimethylation, in Chromatin (PMID 34383603)
- [Plasticizers co-treated with Fungicides, Industrial co-treated with Linuron co-treated with enzacamene co-treated with octylmethoxycinnamate co-treated with Dichlorodiphenyl Dichloroethylene co-treated with butylparaben co-treated with Acetaminophen] affects histone H3-K9 acetylation, in Chromatin (PMID 34383603)
- [Plasticizers co-treated with Fungicides, Industrial co-treated with Linuron co-treated with enzacamene co-treated with octylmethoxycinnamate co-treated with Dichlorodiphenyl Dichloroethylene co-treated with butylparaben co-treated with Acetaminophen] affects lysine-acetylated histone binding, in Chromatin (PMID 34383603)
- [[Plasticizers co-treated with Fungicides, Industrial co-treated with Linuron co-treated with enzacamene co-treated with octylmethoxycinnamate co-treated with Dichlorodiphenyl Dichloroethylene co-treated with butylparaben co-treated with Acetaminophen] affects lysine-acetylated histone binding] which results in decreased expression of ESR1 mRNA, in Chromatin (PMID 34383603)
- [[Plasticizers co-treated with Fungicides, Industrial co-treated with Linuron co-treated with enzacamene co-treated with octylmethoxycinnamate co-treated with Dichlorodiphenyl Dichloroethylene co-treated with butylparaben co-treated with Acetaminophen] affects lysine-acetylated histone binding] which results in decreased expression of NR3C1 mRNA, in Chromatin (PMID 34383603)
- [Plasticizers co-treated with Fungicides, Industrial co-treated with Linuron co-treated with enzacamene co-treated with octylmethoxycinnamate co-treated with Dichlorodiphenyl Dichloroethylene co-treated with butylparaben co-treated with Acetaminophen] affects maternal behavior (PMID 34383603)
- [Plasticizers co-treated with Fungicides, Industrial co-treated with Linuron co-treated with enzacamene co-treated with octylmethoxycinnamate co-treated with Dichlorodiphenyl Dichloroethylene co-treated with butylparaben co-treated with Acetaminophen] affects methylated histone binding, in Chromatin (PMID 34383603)
- [[Plasticizers co-treated with Fungicides, Industrial co-treated with Linuron co-treated with enzacamene co-treated with octylmethoxycinnamate co-treated with Dichlorodiphenyl Dichloroethylene co-treated with butylparaben co-treated with Acetaminophen] affects methylated histone binding] which affects the expression of POMC mRNA, in Chromatin (PMID 34383603)
- [[Plasticizers co-treated with Fungicides, Industrial co-treated with Linuron co-treated with enzacamene co-treated with octylmethoxycinnamate co-treated with Dichlorodiphenyl Dichloroethylene co-treated with butylparaben co-treated with Acetaminophen] affects methylated histone binding] which results in decreased expression of NR3C1 mRNA, in Chromatin (PMID 34383603)
- [[Plasticizers co-treated with Fungicides, Industrial co-treated with Linuron co-treated with enzacamene co-treated with octylmethoxycinnamate co-treated with Dichlorodiphenyl Dichloroethylene co-treated with butylparaben co-treated with Acetaminophen] affects methylated histone binding] which results in decreased expression of OXT mRNA, in Chromatin (PMID 34383603)
- [[Plasticizers co-treated with Fungicides, Industrial co-treated with Linuron co-treated with enzacamene co-treated with octylmethoxycinnamate co-treated with Dichlorodiphenyl Dichloroethylene co-treated with butylparaben co-treated with Acetaminophen] affects methylated histone binding] which results in decreased expression of TH mRNA, in Chromatin (PMID 34383603)
- [[Plasticizers co-treated with Fungicides, Industrial co-treated with Linuron co-treated with enzacamene co-treated with octylmethoxycinnamate co-treated with Dichlorodiphenyl Dichloroethylene co-treated with butylparaben co-treated with Acetaminophen] affects ovarian follicle development] which results in increased ovarian follicle atresia, in Ovarian Follicle (PMID 34383603)
- [Plasticizers co-treated with Fungicides, Industrial co-treated with Linuron co-treated with enzacamene co-treated with octylmethoxycinnamate co-treated with Dichlorodiphenyl Dichloroethylene co-treated with butylparaben co-treated with Acetaminophen] affects ovarian follicle development, in Ovarian Follicle (PMID 34383603)
